Pathway figure: Ah Receptor Pathway Intricacies; Signaling Through Diverse Protein Partners and DNA-Motifs
Paper: Ah Receptor Pathway Intricacies; Signaling Through Diverse Protein Partners and DNA-Motifs. D.P. Jackson, et al. Toxicol Res (Camb). 2015 Sep 1;4(5):1143-1158. PMC4714567, F6
Possible Homo sapiens genes, matched automatically to the figure's text: CYP1A1, AHR, AAA3, CDK2, KLF6, ARNT

Caption: AHR activation and nuclear translocation results in induction of XRE- and NC-XRE-driven target genes. In cycling cells, prolonged activation of the AHR results in enhanced p21cip1 expression and inhibition of cyclin-dependent kinase 2 (CDK2) activity, thus preventing pRb inactivation resulting in cell cycle arrest. Induction of CYP1A1—which is enhanced by the AHR interaction with pRb—results in metabolic clearance of receptor ligands and subsequent inactivation of the AHR. This in turn, silences p21cip1 expression allowing CDK2 to inactivate pRb by hyperphosphorylation, thus facilitating G1 phase cell cycle progression. The equilibrium between the XRE and NC-XRE pathways and consequent effects on AHR activity thus influences passage through G1 phase.
